INTS6 (integrator complex subunit 6)
Signalling relations curated in SPIKE. Organism: Homo sapiens.

Interacts with: RGS2 (IP) [PMID 17353931]; TRIM27 (IP) [PMID 10504338]; UPF1 (IP) [PMID 17469741]; PRKAB1 (IP) [PMID 17353931]; DEGS1 (IP) [PMID 17353931]; EIF6 (IP) [PMID 17353931]; ATG12 (IP) [PMID 17353931]; EPAS1 (Y2H) [PMID 17324924]; NDRG1 (IP) [PMID 17220478]; HAP1 (Y2H) [PMID 16169070]; GPAA1 (Y2H) [PMID 16169070]; GPBP1L1 (Y2H) [PMID 16189514]; TRAF6 (IP) [PMID 17353931]; SAP18 (IP) [PMID 17353931]; MAGED1 (IP) [PMID 17353931]; EIF3C (Y2H) [PMID 10504338]; TNFRSF14 (IP) [PMID 17353931]; UPF2 (IP) [PMID 17469741]; EIF3A (IP) [PMID 17353931]; KIAA1549L (Y2H) [PMID 14667819]